Nucleoside diphosphate kinase (YNK1, YKL067W, UniProt P36010); also called NDK, NDP kinase

Organism: Saccharomyces cerevisiae S288C
EC: 2.7.4.6
Location: Cytoplasm. Mitochondrion intermembrane space.
General function: Involved in nucleoside diphosphate kinase activity
Specific function: Major role in the synthesis of nucleoside triphosphates other than ATP. The ATP gamma phosphate is transferred to the NDP beta phosphate via a ping-pong mechanism, using a phosphorylated active-site intermediate. Required for repair of UV radiation- and etoposide-induced DNA damage

Reactions
Adenosine triphosphate + CDP <=> ADP + Cytidine triphosphate
Adenosine triphosphate + dADP <=> dATP + ADP
Adenosine triphosphate + dCDP <=> ADP + dCTP
Adenosine triphosphate + dGDP <=> ADP + dGTP
dTDP + Adenosine triphosphate <=> dTTP + ADP

Pathways
Pyrimidine metabolism (PW002469); Purine metabolism (ec00230); Pyrimidine metabolism (ec00240)

Metabolites
CDP; Adenosine triphosphate; Deoxyuridine triphosphate; dTDP; Guanosine diphosphate; Cytidine triphosphate; Uridine 5'-diphosphate; Uridine triphosphate; GTP; ITP; dCTP; dATP; dGTP; dTTP; dUDP; dGDP; dADP; IDP; ADP; dCDP

Gene Ontology
Function: binding; nucleoside binding; purine nucleoside binding; adenyl nucleotide binding; catalytic activity; adenyl ribonucleotide binding; transferase activity; ATP binding; transferase activity, transferring phosphorus-containing groups; phosphotransferase activity, phosphate group as acceptor; nucleoside diphosphate kinase activity
Process: UTP biosynthetic process; GTP biosynthetic process; metabolic process; pyrimidine nucleotide metabolic process; pyrimidine nucleotide biosynthetic process; nitrogen compound metabolic process; purine nucleoside triphosphate biosynthetic process; cellular nitrogen compound metabolic process; purine ribonucleoside triphosphate biosynthetic process; nucleobase, nucleoside, nucleotide and nucleic acid metabolic process; nucleobase, nucleoside and nucleotide metabolic process; nucleoside phosphate metabolic process; CTP biosynthetic process; nucleotide metabolic process; purine nucleotide metabolic process; pyrimidine nucleoside triphosphate biosynthetic process; purine nucleotide biosynthetic process; pyrimidine ribonucleoside triphosphate biosynthetic process

References
PMID 8392963, PMID 8091863, PMID 8196765, PMID 17322287, PMID 4576138, PMID 1659321, PMID 12472466, PMID 14562106, PMID 16957983, PMID 18407956, PMID 18983998, PMID 18607079